RHEA:25920: quinoline 2-oxidoreductase

Enzyme classification: EC 1.3.99.17, quinoline 2-oxidoreductase
Equation: quinolin-7-ol + A + H2O = 7-hydroxyquinolin-2(1H)-one + AH2
Left side:
- quinolin-7-ol: CHEBI:48980; formula C9H7NO, charge 0; SMILES Oc1ccc2cccnc2c1
- A [hydrogen acceptor]: CHEBI:13193; formula R, charge 0; SMILES *
- H2O [water]: CHEBI:15377; formula H2O, charge 0; SMILES O
Right side:
- 7-hydroxyquinolin-2(1H)-one: CHEBI:48987; formula C9H7NO2, charge 0; SMILES O=c1ccc2ccc(O)cc2[nH]1
- AH2 [hydrogen donor]: CHEBI:17499; formula H2R, charge 0; SMILES [H]*[H]
Reaction SMILES (left to right): OC1=CC2=NC=CC=C2C=C1.*.[H]O[H]>>O=C1/C=C\C2=C(C=C(O)C=C2)N1.[H]*[H]
Status: approved, chemically balanced.

Literature: PMID:2090161
